Synthesis: reactions of human microbiome metabolites

Source: MiMeDB, the Microbial Metabolites Database

Reactions (main precursor => main product):
Glycerol 3-phosphate => Cytidine monophosphate; enzyme: CDP-diacylglycerol--glycerol-3-phosphate 3-phosphatidyltransferase; found in 1 microbe, among them Escherichia coli; source PathBank
PE(10:0/12:0(3-OH)) => Ethanolamine; enzyme: Cardiolipin synthase C; found in 1 microbe, among them Escherichia coli; source PathBank
PE(12:0(3-OH)/10:0(3-OH)) => Ethanolamine; enzyme: Cardiolipin synthase C; found in 1 microbe, among them Escherichia coli; source PathBank
PE(12:0(3-OH)/10:0) => Ethanolamine; enzyme: Cardiolipin synthase C; found in 1 microbe, among them Escherichia coli; source PathBank
PE(12:0(3-OH)/14:0(3-OH)) => Ethanolamine; enzyme: Cardiolipin synthase C; found in 1 microbe, among them Escherichia coli; source PathBank
PE(12:0(3-OH)/14:0) => Ethanolamine; enzyme: Cardiolipin synthase C; found in 1 microbe, among them Escherichia coli; source PathBank
PE(12:0(3-OH)/15:0) => Ethanolamine; enzyme: Cardiolipin synthase C; found in 1 microbe, among them Escherichia coli; source PathBank
PE(12:0(3-OH)/15:0cyclo) => Ethanolamine; enzyme: Cardiolipin synthase C; found in 1 microbe, among them Escherichia coli; source PathBank
PE(12:0(3-OH)/17:0cycw7c) => Ethanolamine; enzyme: Cardiolipin synthase C; found in 1 microbe, among them Escherichia coli; source PathBank
PE(12:0(3-OH)/18:1(9Z)) => Ethanolamine; enzyme: Cardiolipin synthase C; found in 1 microbe, among them Escherichia coli; source PathBank
PE(12:0(3-OH)/19:0cycv8c) => Ethanolamine; enzyme: Cardiolipin synthase C; found in 1 microbe, among them Escherichia coli; source PathBank
Glycerol 3-phosphate => Cytidine monophosphate; enzyme: CDP-diacylglycerol--glycerol-3-phosphate 3-phosphatidyltransferase; found in 1 microbe; source PathBank
PE(12:0(3-OH)/19:iso) => Ethanolamine; enzyme: Cardiolipin synthase C; found in 1 microbe, among them Escherichia coli; source PathBank
PE(12:0/10:0(3-OH)) => Ethanolamine; enzyme: Cardiolipin synthase C; found in 1 microbe, among them Escherichia coli; source PathBank
PE(12:0/14:0(3-OH)) => Ethanolamine; enzyme: Cardiolipin synthase C; found in 1 microbe, among them Escherichia coli; source PathBank
PE(12:0/19:iso) => Ethanolamine; enzyme: Cardiolipin synthase C; found in 1 microbe, among them Escherichia coli; source PathBank
PE(14:0(3-OH)/12:0(3-OH)) => Ethanolamine; enzyme: Cardiolipin synthase C; found in 1 microbe, among them Escherichia coli; source PathBank
PE(14:0(3-OH)/12:0) => Ethanolamine; enzyme: Cardiolipin synthase C; found in 1 microbe, among them Escherichia coli; source PathBank
PE(14:0(3-OH)/16:1(9Z)) => Ethanolamine; enzyme: Cardiolipin synthase C; found in 1 microbe, among them Escherichia coli; source PathBank
PE(14:0(3-OH)/17:0cycw7c) => Ethanolamine; enzyme: Cardiolipin synthase C; found in 1 microbe, among them Escherichia coli; source PathBank
PE(14:0/12:0(3-OH)) => Ethanolamine; enzyme: Cardiolipin synthase C; found in 1 microbe, among them Escherichia coli; source PathBank
PE(15:0/10:0(3-OH)) => Ethanolamine; enzyme: Cardiolipin synthase C; found in 1 microbe, among them Escherichia coli; source PathBank
PE(15:0/12:0(3-OH)) => Ethanolamine; enzyme: Cardiolipin synthase C; found in 1 microbe, among them Escherichia coli; source PathBank
PE(15:0cyclo/10:0(3-OH)) => Ethanolamine; enzyme: Cardiolipin synthase C; found in 1 microbe, among them Escherichia coli; source PathBank
PE(16:0/10:0(3-OH)) => Ethanolamine; enzyme: Cardiolipin synthase C; found in 1 microbe, among them Escherichia coli; source PathBank
PE(16:0/14:0(3-OH)) => Ethanolamine; enzyme: Cardiolipin synthase C; found in 1 microbe, among them Escherichia coli; source PathBank
PE(16:1(9Z)/14:0(3-OH)) => Ethanolamine; enzyme: Cardiolipin synthase C; found in 1 microbe, among them Escherichia coli; source PathBank
PE(17:0cycw7c/10:0(3-OH)) => Ethanolamine; enzyme: Cardiolipin synthase C; found in 1 microbe, among them Escherichia coli; source PathBank
PE(17:0cycw7c/12:0(3-OH)) => Ethanolamine; enzyme: Cardiolipin synthase C; found in 1 microbe, among them Escherichia coli; source PathBank
PE(17:0cycw7c/19:iso) => Ethanolamine; enzyme: Cardiolipin synthase C; found in 1 microbe, among them Escherichia coli; source PathBank
PE(18:1(9Z)/12:0(3-OH)) => Ethanolamine; enzyme: Cardiolipin synthase C; found in 1 microbe, among them Escherichia coli; source PathBank
PE(19:0cycv8c/10:0(3-OH)) => Ethanolamine; enzyme: Cardiolipin synthase C; found in 1 microbe, among them Escherichia coli; source PathBank
PE(19:0cycv8c/12:0(3-OH)) => Ethanolamine; enzyme: Cardiolipin synthase C; found in 1 microbe, among them Escherichia coli; source PathBank
PE(19:iso/10:0(3-OH)) => Ethanolamine; enzyme: Cardiolipin synthase C; found in 1 microbe, among them Escherichia coli; source PathBank
PE(19:iso/10:0) => Ethanolamine; enzyme: Cardiolipin synthase C; found in 1 microbe, among them Escherichia coli; source PathBank
PE(19:iso/12:0(3-OH)) => Ethanolamine; enzyme: Cardiolipin synthase C; found in 1 microbe, among them Escherichia coli; source PathBank
PE(19:iso/12:0) => Ethanolamine; enzyme: Cardiolipin synthase C; found in 1 microbe, among them Escherichia coli; source PathBank
PE(19:iso/14:0(3-OH)) => Ethanolamine; enzyme: Cardiolipin synthase C; found in 1 microbe, among them Escherichia coli; source PathBank
PE(19:iso/14:0) => Ethanolamine; enzyme: Cardiolipin synthase C; found in 1 microbe, among them Escherichia coli; source PathBank
PE(19:iso/19:iso) => Ethanolamine; enzyme: Cardiolipin synthase C; found in 1 microbe, among them Escherichia coli; source PathBank
PG(15:0cyclo/15:0cyclo) => Ethanolamine; enzyme: Cardiolipin synthase C; found in 1 microbe, among them Escherichia coli; source PathBank
PE(18:1(9Z)/18:1(9Z)) => Ethanolamine; enzyme: Cardiolipin synthase C; found in 1 microbe, among them Escherichia coli; source PathBank